Candidate Homo sapiens genes, from OCR of the figure and alias matching: BSN, ATOH7, CACNB1, CACNB4, CGB3, DCN, E2F7, WNT3A, ELAVL1, VPREB3, CCND1, TMSB15A, GIP, TGFBI, KLF7, SIK1, SOX11, SNRK, CDH2, NT5DC3, SLC7A11, RARA, PLAG1, RET, EGR1, MIR4780, SOX4, PROM1, TCF4, SOX1, PPIC, P2RX1, CP, MIR645

Caption: (A) The 22 candidate genes identified from human osteoblasts were analyzed by IPA for network analysis. The network analysis revealed 10 out of 22 genes involved in a network associated with cancer, endocrine system disorders, organismal injury and abnormalities, and three of the four putative targets (KLF7, SOX11 and SVIP) by miR-204-5p and miR-335-3p predictions were involved. Genes colored in green indicated down-regulated expressions, and genes in red indicated up-regulated expressions in our dataset. (B) miR-204-5p was analyzed by IPA as a potential upstream regulator in our dataset. Using the overlay tool in IPA, molecules involved in the canonical osteoarthritis pathway, Wnt/β-catenin pathway, and differentiation of osteoblasts were marked in purple, where SOX11 was the molecule simultaneously involved.
Paper: Identification of novel genes in aging osteoblasts using next-generation sequencing and bioinformatics. Yi-Jen Chen, et al. Oncotarget. 2017 Dec 26;8(69):113598-113613. PMC5768349, F4
Pathway figure: Identification of novel genes in aging osteoblasts using next-generation sequencing and bioinformatics
